acetyl phosphate + H2O = acetate + phosphate + H(+)
Rhea reaction RHEA:87163

Left side:
- acetyl phosphate [acetyl phosphate(2−)]: CHEBI:22191; formula C2H3O5P, charge -2; SMILES CC(=O)OP(=O)([O-])[O-]
- H2O [water]: CHEBI:15377; formula H2O, charge 0; SMILES O
Right side:
- acetate: CHEBI:30089; formula C2H3O2, charge -1; SMILES CC(=O)[O-]
- phosphate [hydrogenphosphate]: CHEBI:43474; formula HO4P, charge -2; SMILES O=P([O-])([O-])O
- H(+) [hydron]: CHEBI:15378; formula H, charge 1; SMILES [H+]
Reaction SMILES (left to right): CC(=O)OP(=O)([O-])[O-].[H]O[H]>>CC(=O)[O-].O=P([O-])([O-])O.[H+]
Status: approved, chemically balanced.
Cross-references: KEGG R00317
Specific form of: an acyl phosphate + H2O = a carboxylate + phosphate + H(+) (RHEA:14965)

Literature: PMID:4305161, PMID:13572366, PMID:4344156
